Basics of the noncanonical Wnt signaling pathway
Interplay between tumor cells and immune cells of the colorectal cancer tumor microenvironment: Wnt/β-catenin pathway. Aisha Saleh Janeeh, et al. Front Immunol. 2025;16(NA). PMC12213698, F2

Basics of the noncanonical Wnt signaling pathway. (A) In the presence of Wnt ligands, Wnt/PCP signaling involves the binding of Wnt to ROR-FZD receptor complex and results in the activation of DVL. The activated DVL generates the activation of Rho by the de-inhibition of cytoplasmic protein DAAM. Rac1 and Rho together provoke ROCK and JNK and advocate polarized cell migration (B) In the presence of Wnt ligands, Wnt/Ca2+ pathway involves the activation of PLC to produce DAG and IP3, which lead to intracellular Ca2+ flux that recruits PKC, calcineurin and CAMKII to form transcription factors such as NFκB and NFAT. Created with BioRender.com

Possible Homo sapiens genes, matched automatically to the figure's text: LRP5, LRP6, APC, CTNNB1
